Data on one enzyme class from the literature (BRENDA)
Reaction and mechanism in Glycine max: 2-dimethylallyl-(6aS,11aS)-3,6a,9-trihydroxypterocarpan + [reduced NADPH-hemoprotein reductase] + O2 = glyceollin II + [oxidized NADPH-hemoprotein reductase] + 2 H2O (a heme-thiolate protein, P-450, glyceollins II and III are formed from 2-dimethylallyl-(6aS,11aS)-3,6a,9-trihydroxypterocarpan whereas glyceollin I is formed from the 4-isomer) [Welle 1988]
Natural substrates and products in Glycine max: last committed step in the glyceollin biosynthesis [Welle 1988]
Substrates and products in Glycine max: 2-(or 4-)dimethylallyl-(6aS,11aS)-3,6a,9-trihydroxypterocarpan + [reduced NADPH-hemoprotein reductase] + O2 -> glyceollin + [oxidized NADPH-hemoprotein reductase] + H2O (enzyme catalyzes an NADPH-dependent and oxygen-dependent cyclization of a mixture of 2- and 4-dimethylallylglycinols to the glyceollin isomers I-III; product: glyceollin isomers I-III, glyceollin isomer I is formed from 4-dimethylallylglycinol and glyceollin isomers II and III from 2-dimethylallylglycinol) [Welle 1988]; glyceollin II + NADPH + H+ + H2O <=> 2-dimethylallyl-(6aS,11aS)-3,6a,9-trihydroxypterocarpan + NADP+ + O2 [Welle 1988]; not: NADH, enzyme does not catalyze the conversion of rot-2-enoic acid to deguelin in the presence or absence of NADPH [Welle 1988]
Cofactors in Glycine max: cytochrome b (average content of b-type cytochromes: 0.26 nmol/mg protein) [Welle 1988]; cytochrome P-450 (cytochrome P-450-dependent monooxygenase, average content of cytochrome P-450: 0.16 nmol/mg protein) [Welle 1988]; O2 (oxygen-dependent) [Welle 1988]
Activators (+) in Glycine max: challenge with either a glucan elicitor from Phytophthora megasperma f.sp. glycinea or with yeast extract causes strong stimulation of cyclase activity with a maximum at about 24 h after elicitor addition [Welle 1988]; NADH (a synergistic effect of NADH, 94% increase in cyclase activity, is observed at low NADPH concentrations of about 0.01 mM) [Welle 1988]
Inhibitors (-) in Glycine max: Ancymidol (0.01 mM: 15% inhibition, 0.1 mM: 85% inhibition) [Welle 1988]; BAS 110 (0.1 mM, 15% inhibition) [Welle 1988]; BAS 111 (0.1 mM, 39% inhibition) [Welle 1988]; CO (inhibits in a white light-reversible manner in the presence of oxygen) [Welle 1988]; cytochrome c (0.01 mM: 25% inhibition, 0.025 mM: 64% inhibition, 0.05 mM: 85% inhibition) [Welle 1988]; glyceollin (product inhibition, 0.058 mM, 50% inhibition) [Welle 1988]; ketoconazol (0.01 mM: 34% inhibition, 0.1 mM: 100% inhibition) [Welle 1988]; LAB 978 (0.01 mM: 17% inhibition, 0.1 mM: 49% inhibition) [Welle 1988]; Metyrapone (0.01 mM: 15% inhibition, 0.1 mM: 37% inhibition) [Welle 1988]; NADP+ (strong inhibition by NADP+ at low NADPH concentrations) [Welle 1988]; potassium isothiocyanate (0.01 mM: 19% inhibition, 0.1 mM: 73% inhibition, 1 mM: 100% inhibition) [Welle 1988]; SKF 525 (0.1 mM: 11% inhibition, 1 mM: 100% inhibition) [Welle 1988]; tetcyclasis (0.01 mM: 9% inhibition, 0.1 mM: 67% inhibition) [Welle 1988]
KM in Glycine max: 0.002 mM for 2-(or 4-)dimethylallyl-(6aS,11aS)-3,6a,9-trihydroxypterocarpan (pH 7.5, 20°C, mixture of the two glyceollidin isomers) [Welle 1988]; 0.03 mM for perrhenate (pH 7.5, 20°C) [Welle 1988]
Localisation in Glycine max: endoplasmic reticulum (the cyclase is associated with) [Welle 1988]; microsome [Welle 1988]
Source tissue in Glycine max: cell suspension culture (elicitor-challenged, unstimulated cell culture does not contain detectable cyclase activity) [Welle 1988]
pH optimum in Glycine max: 7.5-9.5 (very broad pH-optimum) [Welle 1988]
pH range in Glycine max: 7-9.5 (pH 7: 50% of maximum activity, no activity measurable above pH 9.5, probably because of the instability of the substrate) [Welle 1988]
Temperature optimum in Glycine max: 20 °C (assay at) [Welle 1988]

Enzyme: EC 1.14.14.135: glyceollin synthase.
KEGG pathways: Biosynthesis of secondary metabolites; Isoflavonoid biosynthesis
MetaCyc pathways: glyceollin biosynthesis
Protein in Glycine max: cv. Harosoy 63 [Welle 1988]
Names used in Glycine max: dimethylallyl-3,6a,9-trihydroxypterocarpan cyclase [Welle 1988]

References:
[Welle 1988] Welle, R.; Grisebach, H. Induction of phytoalexin synthesis in soybean: enzymatic cyclization of prenylated pterocarpans to glyceollin isomers (1988), Arch. Biochem. Biophys., 263, 191-198.